# antitoxin HicB
KEGG ortholog K18843
Symbol: hicB

[Functional classification]
KEGG Orthology (KO) > Brite Hierarchies > Protein families: signaling and cellular processes > Prokaryotic defense system
Prokaryotic defense system > Toxin-antitoxin system (TA system) > Type II TA system > HicA-HicB

[Genes in model organisms]
Escherichia coli K-12 MG1655: hicB

[Cross-references]
COG: COG1598

[References]
Jorgensen MG et al. HicA of Escherichia coli defines a novel family of translation-independent mRNA interferases in bacteria and archaea. J Bacteriol 191:1191-9 (2009) doi:10.1128/JB.01013-08
